Pathway: CDP-diacylglycerol degradation
Organism: Helicobacter pylori (strain ATCC 700392 / 26695) (Campylobacter pylori)

Class: Phospholipid metabolism

Sub-pathway: phosphatidate from CDP-diacylglycerol
Step 1 of 1: CDP-diacylglycerol pyrophosphatase, gene cdh (HP_0871), UniProt Q48248, EC 3.6.1.26
  a CDP-1,2-diacyl-sn-glycerol + H2O = a 1,2-diacyl-sn-glycero-3-phosphate + CMP + 2 H(+) [RHEA:15221]
  Location: Cell inner membrane; Single-pass membrane protein
